Organism: Homo sapiens

Subunits
Origin recognition complex subunit 1 (ORC1, UniProt Q13415). Component of the origin recognition complex (ORC) that binds origins of replication. DNA-binding is ATP-dependent. The DNA sequences that define origins of replication have not been identified yet. ORC is required to assemble the pre-replication complex necessary to initiate DNA replication.
Origin recognition complex subunit 2 (ORC2, UniProt Q13416). Component of the origin recognition complex (ORC) that binds origins of replication. DNA-binding is ATP-dependent. The specific DNA sequences that define origins of replication have not been identified yet. ORC is required to assemble the pre-replication complex necessary to initiate DNA replication. Binds histone H3 and H4 trimethylation marks H3K9me3, H3K20me3 and H4K27me3. Stabilizes LRWD1, by protecting it from ubiquitin-mediated proteasomal degradation. Also stabilizes ORC3.
Origin recognition complex subunit 3 (ORC3, UniProt Q9UBD5). Component of the origin recognition complex (ORC) that binds origins of replication. DNA-binding is ATP-dependent. The specific DNA sequences that define origins of replication have not been identified yet. ORC is required to assemble the pre-replication complex necessary to initiate DNA replication. Binds histone H3 and H4 trimethylation marks H3K9me3, H3K27me3 and H4K20me3.
Origin recognition complex subunit 4 (ORC4, UniProt O43929). Component of the origin recognition complex (ORC) that binds origins of replication. DNA-binding is ATP-dependent. The specific DNA sequences that define origins of replication have not been identified yet. ORC is required to assemble the pre-replication complex necessary to initiate DNA replication. Binds histone H3 and H4 trimethylation marks H3K9me3, H3K27me3 and H4K20me3.
Origin recognition complex subunit 5 (ORC5, UniProt O43913). Component of the origin recognition complex (ORC) that binds origins of replication. DNA-binding is ATP-dependent. The specific DNA sequences that define origins of replication have not been identified yet. ORC is required to assemble the pre-replication complex necessary to initiate DNA replication.

Enzyme or complex: ORC 1-5 complex (origin recognition 1-5 complex)